acetylaranotin biosynthetic gene cluster (FunBGCs FBGC00398)

Organism: Aspergillus terreus NIH2624
Core enzymes: NRPS

Genes, in cluster order
- ataH (ATEG_03466; EAU36740.1): acetyltransferase AtaH
- ATEG_03467 (EAU36741.1): major facilitator superfamily transporter ATEG_03467
- ataY (ATEG_03468; EAU36742.1): cytochrome P450 monooxygenase AtaY
- ataL (ATEG_03469; EAU36743.1): hypothetical protein AtaL
- ataZ: transcription factor AtaZ
- ataP (ATEG_03470; EAU36744.1): nonribosomal peptide synthetase AtaP
- ataF (ATEG_03471; EAU36745.1): cytochrome P450 monooxygenase AtaF
- ataG (ATEG_03472; EAU36746.1): glutathione S-transferase AtaG
- ataM (ATEG_03472; EAU36746.1): methyltransferase AtaM
- ataI (ATEG_03472; EAU36746.1): aminotransferase AtaI
- ataJ (ATEG_03473; EAU36747.1): dipeptidase AtaJ
- ataT (ATEG_03474; EAU36748.1): thioredoxin reductase AtaT
- ataC (ATEG_03474; EAU36748.1): cytochrome P450 monooxygenase AtaC
- ataA (ATEG_03475; EAU36749.1): major facilitator superfamily transporter AtaA

References: PMID 23586797, doi:10.1021/ja3123653